MNXR147958: formononetin,NADPH:oxygen oxidoreductase (3'-hydroxylating)

Reaction: formononetin (MNXM1232) + H(+) (MNXM1) + O2 (MNXM735438) + NADPH (MNXM738702) = calycosin (MNXM1815) + NADP(+) (MNXM5) + H2O (WATER)
Mass and charge balanced.
Compounds:
- formononetin (MNXM1232; chebi:77688), C16H11O4, charge -1, SMILES COC1=CC=C(C2=COC3=CC([O-])=CC=C3C2=O)C=C1
- H(+) (MNXM1; mnx:PROTON), H, charge 1, SMILES [H+]
- O2 (MNXM735438; chebi:15379), O2, charge 0, SMILES O=O
- NADPH (MNXM738702; chebi:57783), C21H26N7O17P3, charge -4, SMILES NC(=O)C1=CN([C@@H]2O[C@H](COP(=O)([O-])OP(=O)([O-])OC[C@H]3O[C@@H](N4C=NC5=C4N=CN=C5N)[C@H](OP(=O)([O-])[O-])[C@@H]3O)[C@@H](O)[C@H]2O)C=CC1
- calycosin (MNXM1815; chebi:77992), C16H11O5, charge -1, SMILES COC1=C(O)C=C(C2=COC3=C(C=CC([O-])=C3)C2=O)C=C1
- NADP(+) (MNXM5; chebi:58349), C21H25N7O17P3, charge -3, SMILES NC(=O)C1=CC=C[N+]([C@@H]2O[C@H](COP(=O)([O-])OP(=O)([O-])OC[C@H]3O[C@@H](N4C=NC5=C4N=CN=C5N)[C@H](OP(=O)([O-])[O-])[C@@H]3O)[C@@H](O)[C@H]2O)=C1
- H2O (WATER; mnx:WATER), H2O, charge 0, SMILES [H]O[H]
EC numbers: 1.14.13.52 (Transferred entry: 1.14.14.88); 1.14.14.88 (isoflavone 3'-hydroxylase)

The same reaction in each source database:
- SABIO-RK 2858: H+ + NADPH + O2 + Formononetin = H2O + NADP+ + Calycosin
- ModelSEED rxn02156 (formononetin,NADPH:oxygen oxidoreductase (3'-hydroxylating); Isoflavone 3'-hydroxylase; R03006): NADPH + O2 + H+ + Formononetin = H2O + NADP + Calycosin
- ModelSEED rxn23875 (Isoflavone 3'-hydroxylase; RXN-3762.n; formononetin,NADPH:oxygen oxidoreductase (3'-hydroxylating)): NADPH + O2 + H+ + Formononetin = H2O + NADP + Calycosin
- ModelSEED rxn23876 (Isoflavone 3'-hydroxylase; RXN-3762.r; formononetin,NADPH:oxygen oxidoreductase (3'-hydroxylating)): NADPH + O2 + H+ + Formononetin = H2O + NADP + Calycosin
